Organism: Synechococcus sp. (strain JA-3-3Ab) (Cyanobacteria bacterium Yellowstone A-Prime)

Member: D-fructose 1,6-bisphosphatase class 2/sedoheptulose 1,7-bisphosphatase, gene CYA_0542, UniProt Q2JWU7, EC 3.1.3.11, 3.1.3.37
  beta-D-fructose 1,6-bisphosphate + H2O = beta-D-fructose 6-phosphate + phosphate [RHEA:11064]
  D-sedoheptulose 1,7-bisphosphate + H2O = D-sedoheptulose 7-phosphate + phosphate [RHEA:17461]
  Cofactors: Mn(2+)
Member: Fructose-1,6-bisphosphatase class 1, gene fbp (CYA_1698), UniProt Q2JTX5, EC 3.1.3.11
  beta-D-fructose 1,6-bisphosphate + H2O = beta-D-fructose 6-phosphate + phosphate [RHEA:11064]
  Cofactors: Mg(2+)
  Location: Cytoplasm
  Evidence for the pathway: by sequence model

Pathway: Calvin cycle (carbohydrate biosynthesis) in Synechococcus sp. (strain JA-3-3Ab) (Cyanobacteria bacterium Yellowstone A-Prime).
